Caption: Schematic representation of the dual role of Nrf2 in cancer progression and therapy.
Paper: Perspectives of the Nrf-2 signaling pathway in cancer progression and therapy. Priyanka Basak, et al. Toxicol Rep. 2017;4:306-318. PMC5615147, F5
Pathway figure: Schematic representation of the dual role of Nrf2 in cancer progression and therapy
